Pathway figure: Untargeted stable isotope-resolved metabolomics to assess the effect of PI3KB inhibition on metabolic pathway activities in a PTEN null breast cancer cell line
Paper: Untargeted stable isotope-resolved metabolomics to assess the effect of PI3Kβ inhibition on metabolic pathway activities in a PTEN null breast cancer cell line. Marcel Lackner, et al. Front Mol Biosci. 2022;9:1004602. PMC9614656, F5

Caption: Schematic of UTP and UDP-Glucose biosynthesis with contribution of the different precursors to tracer incorporation from 13C6-glucose.
